Schematic representation of the genetic pathway that regulates specification and differentiation of the slow muscle fibers
The u-boot mutation identifies a Hedgehog-regulated myogenic switch for fiber-type diversification in the zebrafish embryo. Sudipto Roy, et al. Genes Dev. 2001 Jun 15;15(12):1563-1576. PMC312718, F8

Schematic representation of the genetic pathway that regulates specification and differentiation of the slow muscle fibers. Hh proteins from the midline signal to the paraxial mesodermal cells by a Gli-dependent mechanism. This results in the induction of general markers of Hh response–like ptc1 and in the induction of myogenesis through the expression of myogenic regulatory genes in the most proximal cells, the adaxial cells. We propose that Hh signaling also induces the expression of the ubo gene in these cells, which allows them to interpret this signal and adopt the slow fiber-specific developmental program. In a separate inductive event, Hh signaling acts to induce high levels of Engrailed (Eng) expression in the muscle pioneer (MP) precursors. The requirement of the homeobox gene prox1 is restricted to the final stages for terminal differentiation of the slow fibers.
